Body Weight
Organism: Homo sapiens
Source: DisGeNet, disease

Members (14):
1. BDNF, CDKAL1, FTO, GIPR, GNPDA2, GP2, HRC, KLF9, MAP2K5, MC4R, PCSK1, POMC, SEC16B, TFAP2B